Benzoxazinoid biosynthesis in Corynebacterium striatum
Subsystem of iCstr1116FB23 (BioModels MODEL2304270004), a genome-scale metabolic model of Corynebacterium striatum. It holds 1 reaction and 2 genes.

reaction | equation | compartment | EC | gene rule | PMID
Tryptophan synthase (indoleglycerol phosphate) | C'-(3-Indolyl)-glycerol 3-phosphate → Glyceraldehyde 3-phosphate + Indole | default | 4.1.2.8, 4.2.1.20 | I6I73_08005 or (I6I73_08000 and I6I73_08005) | -